EC 3.2.1.49: alpha-N-acetylgalactosaminidase (BRENDA) (part 1 of 3)
Reaction: alpha-D-GalNAc-(1->3)-beta-D-GalNAc-(1->3)-alpha-D-Gal-(1->4)-beta-D-Gal-(1->4)-beta-D-Glc-(1<->1)-ceramide + H2O = D-GalNAc + beta-D-GalNAc-(1->3)-alpha-D-Gal-(1->4)-beta-D-Gal-(1->4)-beta-D-Glc-(1<->1)-ceramide
Class: Hydrolases > Glycosylases > Glycosidases, i.e. enzymes that hydrolyse O- and S-glycosyl compounds
Synonyms: alpha-acetylgalactosaminidase, N-acetyl-alpha-D-galactosaminidase, N-acetyl-alpha-galactosaminidase, 4-nitrophenyl-alpha-N-acetylgalactosaminidase, 2-acetamido-2-deoxy-alpha-D-galactoside acetamidodeoxygalactohydrolase, exo-alpha-N-acetylgalactosaminidase, alpha-galactosidase B, AglA, alpha-NAGAL, alpha-GalNAc, alpha-NaGalase, alpha-N-galactosaminidase IV, NaGalase, alpha-N-acetylgalactosaminidase blood group A2 degrading enzyme, alpha-NAGA, envelope glycoprotein gp160, NagA, alpha-GalNAcase I, alpha-GalNAcase II, alpha-GalNAcase, alpha-GalNAc-ase, alpha-N acetylgalactosaminidase
KEGG pathways: Glycosphingolipid biosynthesis - globo and isoglobo series

Dean, K.J.; Sweeley, C.C. Studies on human liver alpha-galactosidase. II Purification and enzymatic properties of alpha-Galactosidas B (alpha-N-acetylgalactosaminidase) (1979), J. Biol. Chem., 254, 10001-10005.
Organisms: Homo sapiens
Substrates and products: 4-methylumbelliferyl-alpha-D-galactopyranoside + H2O -> 4-methylumbelliferone + alpha-D-galactopyranose
KM: 6.8 mM for 4-methylumbelliferyl-alpha-D-galactopyranoside
Source tissue: liver
pH optimum: other substrates; 4.8 (4-methylumbelliferyl-alpha-galactopyranoside)

Salvayre, R.; Maret, A.; Negre, A.; Douste-Blazy, L. Properties of multiple molecular forms of alpha-galactosidase and alpha-N-acetylgalactosaminidase from normal and fabry leukocytes (1979), Eur. J. Biochem., 100, 377-383.
Organisms: Homo sapiens
Inhibitors (-): Ag+; Cu2+; SDS
Source tissue: leukocyte
pH optimum: 4.5 (4-methylumbelliferyl-alpha-galactopyranoside)

Kadowaki, S.; Ueda, T.; Yamamoto, K.; Kumagai, H.; Tochikura, T. Isolation and characterization of a blood group A substance-degrading alpha-N-acetylgalactosaminidase from an Acremonium sp. (1989), Agric. Biol. Chem., 53, 111-120.
Organisms: Acremonium sp.
Substrates and products: 4-nitrophenyl alpha-N-acetylgalactosaminide + H2O -> 4-nitrophenol + alpha-N-acetylgalactosamine
Inhibitors (-): Hg2+
KM: 1.3 mM for 4-nitrophenyl alpha-N-acetylgalactosaminide
Subunits: monomer (57000, SDS-PAGE)
Molecular weight: 55000 Da (gel filtration); 57000 Da (57000, SDS-PAGE)
pH optimum: 4-4.5 (p-nitrophenyl-alpha-N-acetylgalactosaminide)
pH range: 2.5-8 (p-nitrophenyl-alpha-N-acetylgalactosaminide)
pH stability: 6-7.5
Thermal stability: 40 °C (not stable above)
Storage: 0°C, 1 month

Nakagawa, H.; Asakawa, M.; Enomoto, N. Purification and characterization of alpha-N-acetylgalactosaminidase from skipjack liver (1987), J. Biochem., 101, 855-862.
Organisms: Katsuwonus pelamis
Protein: skipjack tuna
Substrates and products: 4-nitrophenyl alpha-N-acetylgalactosaminide + H2O -> 4-nitrophenol + alpha-N-acetylgalactosamine; ovine submaxillary asialoglycoprotein + H2O -> ?
KM: 0.05 mM for ovine submaxillary asialoglycoprotein; 4.2 mM for 4-nitrophenyl alpha-N-acetylgalactosaminide
Source tissue: liver
Subunits: dimer (2 * 35000, monomers associate to dimers at pH 4.2, SDS-PAGE)
Molecular weight: 35000 Da (2 * 35000, monomers associate to dimers at pH 4.2, SDS-PAGE); 40000 Da (pH 7.2, gel filtration); 80000 Da (pH 4.2, gel filtration)
pH optimum: 4 (p-nitrophenyl-alpha-N-acetylgalactosaminide)
pH range: 4-7 (not active above, p-nitrophenyl-alpha-N-acetylgalactosaminide)
pH stability: 4-6
Thermal stability: 40 °C
Storage: -20°C, lyophilized, several years; 0°C, sodium citrate buffer, bovine serum albumin, 2 weeks, pH 4.2

Chien, S.F. Purification and characterization of alpha-N-acetylgalactosaminidase from shrimp hepatopancreas (1986), J. Chin. Biochem. Soc., 15, 86-96.
Organisms: Solenocera melantho
Protein: shrimp
Substrates and products: 4-nitrophenyl alpha-N-acetylgalactosaminide + H2O -> 4-nitrophenol + alpha-N-acetylgalactosamine
Inhibitors (-): Ag+; D-galactose; N-acetylgalactosamine
KM: 0.8 mM for 4-nitrophenyl alpha-N-acetylgalactosaminide
Source tissue: hepatopancreas
Molecular weight: 55000 Da
pH optimum: 3.8 (p-nitrophenyl-alpha-N-acetylgalactosaminide)
pH stability: 3-7.5
Thermal stability: 40 °C

Williams, A.G.; Withers, S.E.; Coleman, G.S. Glycoside hydrolase of rumen bacteria and protozoa (1984), Curr. Microbiol., 10, 287-294.
Organisms: Bacteroides fragilis, Butyrivibrio fibrisolvens, Entodinium caudatum, Entodinium simplex, Epidinium caudatum, Eremoplastron bovis, Eudiplodinium maggii, Fibrobacter succinogenes, Lachnospira multipara, Megasphaera elsdenii, Ruminobacter amylophilus, Ruminococcus albus, Ruminococcus flavefaciens, Selenomonas ruminantium, Streptococcus equinus, Succinivibrio dextrinosolvens
Specific activity: list of rumen bacteria and protozoa [Entodinium caudatum]

Itoh, T.; Uda, Y. alpha-N-Acetylgalactosaminidase from squid liver: purification and characterization of two enzymes (1984), J. Biochem., 95, 959-970.
Organisms: Todarodes pacificus
Protein: squid
Substrates and products: 4-nitrophenyl alpha-N-acetylgalactosaminide + H2O -> 4-nitrophenol + alpha-N-acetylgalactosamine
Inhibitors (-): Ag+ (isoenzyme II); Cu2+ (isoenzyme II); D-galactose (isoenzyme I); Hg2+ (isoenzyme II); N-acetylgalactosamine
KM: 1.55 mM for 4-nitrophenyl alpha-N-acetylgalactosaminide (isoenzyme II); 3.33 mM for 4-nitrophenyl alpha-N-acetylgalactosaminide (isoenzyme I)
Source tissue: liver
pH optimum: 2.7-3.5 (isoenzyme I, p-nitrophenyl-alpha-N-acetylgalactosaminide); 4.2 (isoenzyme II, p-nitrophenyl-alpha-N-acetylgalactosaminide)
pH stability: 4.5-5.5 (isoenzyme I); 4.5-6.5 (isoenzyme II)
Thermal stability: 50 °C (isoenzyme I stable for 30 min, isoenzyme II loses activity)

Sweeley, C.C.; Ledonne, N.C.; Robbins, P.W. Post-translational processing reactions involved in the biosynthesis of lysosomal alpha-N-acetylgalactosaminidase in cultured human fibroblasts (1983), Arch. Biochem. Biophys., 223, 158-165.
Organisms: Homo sapiens
Source tissue: fibroblast
Post-translational modification: glycoprotein (precursor is processed to the mature protein)
Molecular weight: 48000 Da (gel filtration)
Storage: -20°C, lyophilized, several years

Salvayre, R.; Negre, A.; Maret, A.; Lenoir, G.; Douste-Blazy, L. Separation and properties of molecular forms of alpha-galactosidase and alpha-N-acetylgalactosaminidase from blood lymphocytes and lymphoid cell lines transformed by Epstein-Barr virus (1981), Biochim. Biophys. Acta, 659, 445-456.
Organisms: Homo sapiens
KM: 2.4 mM for p-nitrophenyl-alpha-N-acetylgalactosaminide
Source tissue: leukocyte; lymphocyte; lymphoid tissue

Levy, G.N.; Aminoff, D. Purification and properties of alpha-N-acetylgalactosaminidase from Clostridium perfringens (1980), J. Biol. Chem., 255, 11737-11742.
Organisms: Clostridium perfringens
Substrates and products: p-nitrophenyl-N-acetyl-alpha-D-galactosaminide + H2O -> p-nitrophenol + N-acetyl-alpha-D-galactosamine
Inhibitors (-): Hg2+
KM: 0.77 mM for p-nitrophenyl-alpha-N-acetylgalactosaminide
pH optimum: 6 (p-nitrophenyl-alpha-N-acetylgalactosaminide)
Temperature optimum: 37 °C
Storage: -20°C, lyophilized, several years

Sung, S.S.J.; Sweely, C.C. Purification and partial characterization of porcine liver alpha-N-acetylgalactosaminidase (1980), J. Biol. Chem., 255, 6589-6594.
Organisms: Sus scrofa
Substrates and products: 4-nitrophenyl alpha-N-acetylgalactosaminide + H2O -> 4-nitrophenol + alpha-N-acetylgalactosamine; Forssman hapten + H2O -> ?
KM: 2.5 mM for 4-nitrophenyl alpha-N-acetylgalactosaminide
Source tissue: liver
Post-translational modification: glycoprotein (7.0% neutral sugars)
Subunits: dimer (2 * 52000, probably two subunits with identical molecular weight, SDS-PAGE)
Molecular weight: 52000 Da (2 * 52000, probably two subunits with identical molecular weight, SDS-PAGE); 102000 Da (gel filtration)
pH optimum: 3.9 (forssman hapten); 4.3-4.7 (p-nitrophenyl-alpha-N-acetylgalactosaminide)
Storage: -20°C, 6 months

Dean, K.J.; Sung, S.S.J.; Sweeley, C.C. The identification of alpha-galactosidase B from human liver as an alpha-N-acetylgalactosaminidase (1977), Biochem. Biophys. Res. Commun., 77, 1411-1417.
Organisms: Homo sapiens
Substrates and products: 4-methylumbelliferyl-alpha-D-galactopyranoside + H2O -> 4-methylumbelliferone + alpha-D-galactopyranose; Forssman hapten + H2O -> ?; o-nitrophenyl N-acetyl-alpha-D-galactosaminide + H2O -> o-nitrophenol + N-acetyl-D-galactosamine
KM: 0.59 mM for Forssman hapten; 1.3 mM for o-nitrophenyl-alpha-N-acetylgalactosaminide; 6.8 mM for 4-methylumbelliferyl-alpha-D-galactopyranoside
Source tissue: liver

Uda, Y.; Li, S.C.; Li, Y.T. alpha-N-Acetylgalactosaminidase from the limpet, Patella vulgata (1977), J. Biol. Chem., 252, 5194-5200.
Organisms: Patella vulgata
Substrates and products: 4-nitrophenyl alpha-N-acetylgalactosaminide + H2O -> 4-nitrophenol + alpha-N-acetylgalactosamine; Forssman hapten + H2O -> ?
Inhibitors (-): Ag+; D-galactose; Hg2+; N-acetylgalactosamine
KM: 0.036 mM for Forssman hapten; 0.6 mM for 4-nitrophenyl alpha-N-acetylgalactosaminide
Source tissue: liver
Subunits: tetramer (4 * 50000, SDS-PAGE)
Molecular weight: 50000 Da (4 * 50000, SDS-PAGE)
pH optimum: 3.8 (p-nitrophenyl-alpha-N-acetylgalactosaminide)
pH stability: 3.6-6.8
Thermal stability: 40 °C

Callahan, J.W.; Lassila, E.L.; den Tandt, W.; Philippart, M. alpha-N-Acetylgalactosaminidase: isolation, properties and distribution of the human enzyme (1973), Biochem. Med., 7, 424-431.
Organisms: Homo sapiens
Source tissue: liver

Weissmann, B.; Hinrichsen, D.F. Mammalian alpha-acetylgalactosaminidase. Occurrence, partial purification, and action on linkages in submaxillary mucins (1969), Biochemistry, 8, 2034-2043.
Organisms: Bos taurus, Sus scrofa
Substrates and products: 4-nitrophenyl alpha-N-acetylgalactosaminide + H2O -> 4-nitrophenol + alpha-N-acetylgalactosamine [Sus scrofa]
Inhibitors (-): Fe2+ [Sus scrofa]; N-acetylgalactosamine [Sus scrofa]
KM: 6.6 mM for 4-nitrophenyl alpha-N-acetylgalactosaminide [Sus scrofa]
Localisation: lysosome [Sus scrofa]
pH optimum: more values of isoenzymes [Sus scrofa]; 4.3-4.7 (p-nitrophenyl-alpha-N-acetylgalactosaminide) [Sus scrofa, Bos taurus]
Purification: partially [Sus scrofa, Bos taurus]

Werries, E.; Wollek, E.; Gottschalk, A.; Buddecke, E. Separation of N-acetyl-alpha-glucosaminidase and N-acetyl-alpha-galactosaminidase from ox spleen. Cleavage of the O-glycosidic linkage between carbohydrate and polypeptide in ovine and bovine submaxillary glycoprotein by N-acetyl-alpha-galactosaminidase (1969), Eur. J. Biochem., 10, 445-449.
Organisms: Bos taurus
Substrates and products: phenyl-alpha-N-acetylglucosaminide + H2O -> N-acetylgalactosamine + phenol
KM: 50 mM for phenyl-alpha-N-acetylglucosaminide
Source tissue: spleen

Tuppy, H.; Staudenbauer, W.L. The action on soluble blood group A substances of an alpha-N-acetylgalactosaminidase from Helix pomatia (1966), Biochemistry, 5, 1742-1747.
Organisms: Helix pomatia
Source tissue: hepatopancreas
Storage: -20°C, 6 months

Yagi, F.; Eckhardt, A.E.; Goldstein, I.J. Gycosidases of Ehrlich ascites tumor cells and ascitic fluid-purification and substrate specificity of alpha-N-acetylgalactosaminidase and alpha-galactosidase: comparison with coffee bean alpha galactosidase (1990), Arch. Biochem. Biophys., 280, 61-67.
Organisms: Homo sapiens

Hata, J.; Dhar, M.; Mitra, M.; Harmata, M.; Haibach, P.; Sun, P.; Smith, D. Purification and characterization of N-acetyl-alpha-D-galactosaminidase from Gallus domesticus (1992), Biochem. Int., 28, 77-86.
Organisms: Gallus gallus
Protein: chicken
Substrates and products: o-nitrophenyl N-acetyl-alpha-D-galactosaminide + H2O -> o-nitrophenol + N-acetyl-D-galactosamine
KM: 2.4 mM for o-nitrophenyl-alpha-N-acetylgalactosaminide
Subunits: multimer (x * 49100, SDS-PAGE)
Molecular weight: 49100 Da (x * 49100, SDS-PAGE)
pH optimum: 3.7

Zhu, A.; Goldstein, J. Cloning and characterization of a cDNA encoding chicken liver alpha-N-acetylgalactosaminidase (1993), Gene, 137, 309-314.
Organisms: Gallus gallus
Protein: chicken
Source tissue: liver
Cloning: expression in bacteria, rabbit reticulocyte lysate and yeast

Zhu, A.; Monahan c.; Wang Z.; Goldstein J. Expression, purification and characterization of recombinant alpha-N-acetylgalactosaminidase produced in the yeast Pichia pastoris (1996), Protein Expr. Purif., 8, 456-462.
Organisms: Gallus gallus
Protein: chicken
Substrates and products: p-nitrophenyl-alpha-N-acetylgalactosaminide + H2O -> p-nitrophenol + alpha-N-acetylgalactosamine
KM: 0.8 mM for p-nitrophenyl-alpha-N-acetylgalactosaminide
Specific activity: 51.2 µmol/min/mg (recombinant enzyme); 56.4 µmol/min/mg (native enzyme)
Subunits: monomer (43000, SDS-PAGE)
Molecular weight: 43000 Da (43000, SDS-PAGE)
pH optimum: 3.7
Cloning: expression in yeast Pichia pastoris

Den Tandt, W.R.; Scharpe, S. Micromethod for the fluorimetric determination of plasma N-acetyl-alpha-galactosaminidase and study of some of its characteristics (1996), Enzyme Protein, 49, 273-280.
Organisms: Homo sapiens
Inhibitors (-): D-galactose
KM: 7 mM for N-acetyl-alpha-D-galactosaminide
pH optimum: 4.5 (N-acetyl-alpha-D-galactosaminide)
Temperature optimum: 37 °C
Storage: -20°C, acidified plasma, at least one year

Hoskins, L.C.; Boulding, E.T.; Larson G. Purification and characterization of blood group A-degrading isoforms of alpha-N-acetylgalactosaminidase from Ruminococcus torques strain IX-70 (1997), J. Biol. Chem., 272, 7932-7939.
Organisms: [Ruminococcus] torques
Substrates and products: Forssman hapten + H2O -> ?; p-nitrophenyl-alpha-N-acetylgalactosaminide + H2O -> p-nitrophenol + alpha-N-acetylgalactosamine
Inhibitors (-): Cu2+; Hg2+
KM: 2.2-5.8 mM for p-nitrophenyl-alpha-N-acetylgalactosaminide (three isoforms)
Subunits: multimer (160000-200000, SDS-PAGE, three isoforms)
pH optimum: 5.8-6.8 (three isoforms)
pH range: 5-9.5
pH stability: 4.5-9.5
Thermal stability: 55 °C (not stable above)
Storage: 4°C, enzyme separation buffer containing 3 mM sodium azide, 25-31 months

Naundorf, A.; Ajisaka, K. Purification of alpha-N-acetylgalactosaminidase from Aspergillus niger and its use in the synthesis of GalNAc-alpha-(1 O)-serine (1999), Enzyme Microb. Technol., 25, 483-488.
Organisms: Aspergillus niger
Substrates and products: p-nitrophenyl-alpha-N-acetylgalactosaminide + H2O -> p-nitrophenol + alpha-N-acetylgalactosamine
KM: 0.23 mM for p-nitrophenyl-alpha-N-acetylgalactosaminide
Molecular weight: 115000 Da (non-denaturating polyacrylamide gel electrophoresis)
pH optimum: 2.6-3.2
pH stability: 2.5-8
Thermal stability: 50 °C (not stable above)

Hermann, T.; Schindler, D.; Tabe, H.; Onadera, O.; Igarashi, S.; Polack, A.; Zehnpfennig, D.; Tsuji S. Molecular cloning, structural organization, sequence, chromosomal assignment, and expression of the mouse alpha-N-acetylgalactosaminidase gene (1998), Gene, 211, 205-214.
Organisms: Mus musculus
Cloning: expression in B-lymphoblast cell line

Wang, A.M.; Ioannou, Y.A.; Zeidner, K.M.; Desnick, R.J. Murine alpha-N-acetylgalactosaminidase: Isolation and expression of a full-lenght cDNA and genomic organization: further evidence of an alpha galactosidase gene family (1998), Mol. Genet. Metab., 65, 165-173.
Organisms: Mus musculus
Protein: Naga (Q9QWR8)
Cloning: expression in Cos-1 cells

Bakunina, I.Y.; Kuhlmann, R.A.; Likhosherstov, L.M.; Martynova, M.D.; Nedashkovskaya, O.I.; Mikhailov, V.V.; Elyakova, L.A. Alpha-N-acetylgalactosaminidase from marine bacterium Arenibacter latericius KMM 426T removing blood type specificity of A-erythrocytes (2002), Biochemistry, 67, 689-695.
Organisms: Arenibacter latericius, Arenibacter latericius KMM 426
Protein: KMM 426 [Arenibacter latericius, Arenibacter latericius KMM 426]
Substrates and products: p-nitrophenyl-alpha-N-acetyl-D-galactosaminide + H2O -> p-nitrophenol + alpha-N-acetyl-D-galactosamine [Arenibacter latericius, Arenibacter latericius KMM 426]
Metals and ions: Mg2+ (activates) [Arenibacter latericius]
Inhibitors (-): 2,2'-dianisidine (2 mM, 70% of original activity) [Arenibacter latericius]; Acetylimidazole (5 mM, 30% of original activity) [Arenibacter latericius]; Ca2+ (1 mM, complete loss of activity) [Arenibacter latericius]; carbodiimide (1.8 mM, complete loss of activity) [Arenibacter latericius]; diethylpyrocarbonate (2 mM, 60% of original activity) [Arenibacter latericius]; N-bromosuccinimide (1.8 mM, complete loss of activity) [Arenibacter latericius]; N-ethylmaleimide (1.8 mM, 60% of original activity) [Arenibacter latericius]; p-chloromercuribenzoate (1.8 mM, complete loss of activity) [Arenibacter latericius]
KM: 0.38 mM for p-nitrophenyl-alpha-N-acetyl-D-galactosaminide (pH 7.2, 36°C) [Arenibacter latericius]
Molecular weight: 84000 Da (gel filtration) [Arenibacter latericius]
pH optimum: 7-8 (pH 7.2, 36°C) [Arenibacter latericius]
Thermal stability: the enzyme does not withstand freezing [Arenibacter latericius]; 50 °C (at heating during 30 min retains 100% of the activity) [Arenibacter latericius]
Storage: 20°C, stable for 1 week [Arenibacter latericius]; 4°C, sterile condition, stable for any length of time [Arenibacter latericius]
Application: medicine (The enzyme is able to remove at neutral pH alpha-1,3-bound residues of N-acetylgalactosamine from glycoproteins of blood group A-substances and A-erythrocytes, converting them into 0 group substances) [Arenibacter latericius]
Names used: alpha-N-galactosaminidase IV [Arenibacter latericius]

Hsieh, H.Y.; Smith, D. Clostridium perfringens alpha-N-acetylgalactosaminidase blood group A2-degrading activity (2003), Biotechnol. Appl. Biochem., 37, 157-163.
Organisms: Clostridium perfringens
Substrates and products: the enzyme hydrolyzes the terminal N-actyl-alpha-D-galactosamine from the blood type A2 antigen producing H antigen, blood type O
pH range: 6-8 (27% decline in activity from pH 6.0-8.0 with no apparent optimum)
Thermal stability: 4-37 °C (the enzyme hydrolyses A2 epitopes at 4°C with 42% of the efficiency of that at 37°C)
Application: medicine (the enzyme may be useful for enzymic conversion of type A2 to universally transfusable type O red blood cells, potential application in the field of solid organ transplantation)

Mohamad, S.B.; Nagasawa, H.; Uto, Y.; Hori, H. Tumor cell alpha-N-acetylgalactosaminidase activity and its involvement in GcMAF-related macrophage activation (2002), Comp. Biochem. Physiol. A, 132, 1-8.
Organisms: Homo sapiens
Substrates and products: Gal-beta-GalNAc-alpha-PNP is no substrate for Hep-G2 cell lysate, the enzyme of tumor cell lysate reduces the macrophage activing potency of GcMAF; p-nitrophenyl-alpha-N-acetyl-D-galactoaminide + H2O -> p-nitrophenol + alpha-N-acetyl-D-galactosamine (the Hep-G2 cell lysate hydrolyzes the exo-type substrate)
Specific activity: 0.0012 µmol/min/mg (pH 5.0, Chang liver cell); 0.0021 µmol/min/mg (pH 5.0, Hep-G2 cell); 0.0026 µmol/min/mg (pH 5.0, HCT116 cell)
Source tissue: Chang liver cell; HCT-116 cell; Hep-G2 cell
pH stability: comparison of activity at pH 5.0, 6.0 and 7.0 from Hep-G2 cells, HCT116 cells and Chang liver cells
Names used: alpha-NaGalase

Calcutt, M.J.; Hsieh, H.Y.; Chapman, L.F.; Smith, D.S. Identification, molecular cloning and expression of an alpha-N-acetylgalactosaminidase gene from Clostridium perfringens (2002), FEMS Microbiol. Lett., 214, 77-80.
Organisms: Clostridium perfringens
Protein: Q8XNK8 (ATCC 10534)
Substrates and products: p-nitrophenyl-N-acetyl-alpha-D-galactosaminide + H2O -> p-nitrophenol + N-acetyl-alpha-D-galactosamine
Subunits: x * 70000, SDS-PAGE
Molecular weight: 70000 Da (x * 70000, SDS-PAGE)
Cloning: expression of aagA gene in Escherichia coli, resulting in recombinants exhibiting high-level expression of the expected activity

Ohta, M.; Ohnishi, T.; Ioannou, Y.A.; Hodgson, M.E.; Matsuura, F.; Desnick, R.J. Human alpha-N-acetylgalactosaminidase: site occupancy and structure of N-linked oligosaccharides (2000), Glycobiology, 10, 251-261.
Organisms: Homo sapiens
Substrates and products: the enzyme is highly selective for terminal N-acetylgalactosamine residues
Variants: N124Q (35% activity in comparison to 100% activity of wild-type enzyme); N177Q (48% activity in comparison to 100% activity of wild-type enzyme); N201Q (28% activity in comparison to 100% activity of wild-type enzyme); N359Q (57% activity in comparison to 100% activity of wild-type enzyme); N385Q (4% activity in comparison to 100% activity of wild-type enzyme)
Subunits: study of oligosaccharide structure, the first five: N124, N177, N201, N359 and N385, of six potential N-glycosylation sites are occupied
Thermal stability: 42 °C (comparison of stability at 42°C of mutant and wild-type enzymes)
Cloning: expression in Chines hamster ovary cells
Names used: alpha-galactosidase B; alpha-GalNAc

Matsuura, T.; Uematsu, T.; Yamaoka, M.; Furusawa, K. Effect of salivary gland adenocarcinoma cell-derived alpha-N-acetylgalactosaminidase on the bioactivity of macrophage activating factor (2004), Int. J. Oncol., 24, 521-528.
Organisms: Homo sapiens
Reaction and mechanism: alpha-D-GalNAc-(1->3)-beta-D-GalNAc-(1->3)-alpha-D-Gal-(1->4)-beta-D-Gal-(1->4)-beta-D-Glc-(1<->1)-ceramide + H2O = D-GalNAc + beta-D-GalNAc-(1->3)-alpha-D-Gal-(1->4)-beta-D-Gal-(1->4)-beta-D-Glc-(1<->1)-ceramide (the enzyme exhibits an endo-enzyme activity in addition to an exo-activity)
Substrates and products: the enzyme inactivates the macrophage activing factor produced from Gc protein and this results in reduced phagocytic activity and superoxide-generation capacity of monocytes/macrophages; p-nitrophenyl 2-acetamide-2-deoxy-3-O-(beta-D-galactopyranosyl)-alpha-D-galactopyranoside + H2O -> p-nitrophenol + 2-acetamide-2-deoxy-3-O-(beta-D-galactopyranosyl)-alpha-D-galactopyranoside; p-nitrophenyl alpha-D-galactopyranoside + H2O -> p-nitrophenol + alpha-D-galactopyranose; p-nitrophenyl N-acetyl-alpha-D-galactosaminide + H2O -> p-nitrophenol + N-acetyl-alpha-D-galactosamine
Specific activity: 0.0002 µmol/min/mg (cell extract of gingival keratinocyte); 0.0003 µmol/min/mg (cell extract of gingival fibroblast); 0.0004 µmol/min/mg (cell extract of embryonic lung fibroblast); 0.005 µmol/min/mg (cell extract of gingival carcinoma); 0.012 µmol/min/mg (cell extract of salivary gland carcinoma); 2279 µmol/min/mg (purified fraction from salivary gland carcinoma)
Source tissue: carcinoma cell (high levels, salivary gland and gingival); embryo; fibroblast (low levels, embryonic lung and gingival); HEL cell (299, low levels); keratinocyte (low levels); lung
Subunits: x * 48000, SDS-PAGE
Molecular weight: 48000 Da (x * 48000, SDS-PAGE)
pH optimum: 4-6.8
pH range: 3-8 (below pH 3.6 the activity declines rapidly and at pH 3.0 retains about 1% of the orginal activity, above pH 7.5 the activity declines rapidly and at pH 8.0 retains about 4% of the orginal activity)
Thermal stability: 37 °C (stable for 6 h in 0.05 sodium citrate buffer, pH 4.2); 40 °C (40% loss of activity after 30 min); 45 °C (55% loss of activity after 10 min)
Purification: enzyme from salivary gland cells
Application: medicine (the enzyme can be employed as a diagnostic/prognostic tool for patients with salivary gland adenocarcima)
Names used: alpha-NaGalase

Hsieh, H.Y.; Mitra, M.; Wells, D.C.; Smith, D. Purification and characterization of alpha-N-acetylgalactosaminidase from Clostridium perfringens (2000), IUBMB Life, 50, 91-97.
Organisms: Clostridium perfringens
Substrates and products: the enzyme is highly selective for terminal N-acetylgalactosamine residues, sugars other than N-acetyl-alpha-D-galactosaminide are not substrates. the enzyme degrades blood A epitope; o-nitrophenyl N-acetyl-alpha-D-galactosaminide + H2O -> o-nitrophenol + N-acetyl-alpha-D-galactosamine; p-nitrophenyl-N-acetyl-alpha-D-galactosaminide + H2O -> p-nitrophenol + N-acetyl-alpha-D-galactosamine
KM: 1.35 mM for p-nitrophenyl-N-acetyl-alpha-D-galactosaminide (pH 7.0, 37°C); 1.58 mM for o-nitrophenyl-N-acetyl-alpha-D-galactosaminide (pH 7.0, 37°C)
Specific activity: 43.92 µmol/min/mg
Subunits: x * 72100 Da, SDS-PAGE
Molecular weight: 72100 Da (x * 72100 Da, SDS-PAGE)
pH optimum: 6.5-7
Storage: 4°C, 12 months
Application: medicine (potential application in the field of erythrocyte conversion technology)

Hsieh, H.Y.; Calcutt, M.J.; Chapman, L.F.; Mitra, M.; Smith, D.S. Purification and characterization of a recombinant alpha-N-acetylgalactosaminidase from Clostridium perfringens (2003), Protein Expr. Purif., 32, 309-316.
Organisms: Clostridium perfringens
Substrates and products: the enzyme is highly selective for terminal N-acetylgalactosamine residues, sugars other than N-acetyl-alpha-D-galactosaminide are no substrates; o-nitrophenyl N-acetyl-alpha-D-galactosaminide + H2O -> o-nitrophenol + N-acetyl-alpha-D-galactosamine (substrate from the blood type A2 antigen producing H antigen, blood type O); p-nitrophenyl-N-acetyl-alpha-D-galactosaminide + H2O -> p-nitrophenol + N-acetyl-alpha-D-galactosamine
KM: 1.1 mM for p-nitrophenyl-N-acetyl-alpha-D-galactosaminide (pH 6.5, 37°C, recombinant enzyme); 1.62 mM for o-nitrophenyl-N-acetyl-alpha-D-galactosaminide (pH 6.5, 37°C, recombinant enzyme)
Specific activity: 84.11 µmol/min/mg
Subunits: x * 719600, denatured recombinant enzyme, x * 724200, native recombinant enzyme, SDS-PAGE
Molecular weight: 719600 Da (x * 719600, denatured recombinant enzyme, x * 724200, native recombinant enzyme, SDS-PAGE); 724200 Da (x * 719600, denatured recombinant enzyme, x * 724200, native recombinant enzyme, SDS-PAGE)
pH optimum: 6.5-7 (recombinant enzyme)
pH stability: 5-8
Thermal stability: 4-45 °C
Cloning: the gene encoding the clostridial enzyme is cloned in an Escherichia coli T7 expression system
Purification: recombinant enzyme

Garman, S.C.; Hannick, L.; Zhu, A.; Garboczi, D.N. The 1.9 A structure of alpha-N-acetylgalactosaminidase: molecular basis of glycosidase deficiency diseases (2002), Structure, 10, 425-434.
Organisms: Gallus gallus
Reaction and mechanism: alpha-D-GalNAc-(1->3)-beta-D-GalNAc-(1->3)-alpha-D-Gal-(1->4)-beta-D-Gal-(1->4)-beta-D-Glc-(1<->1)-ceramide + H2O = D-GalNAc + beta-D-GalNAc-(1->3)-alpha-D-Gal-(1->4)-beta-D-Gal-(1->4)-beta-D-Glc-(1<->1)-ceramide (double-displacement mechanism. First step: an oxygen atom from Asp140 attacks the electrophilic C1 of the hexose ring, cleaving the glycosidic linkage and creating a covalent enzyme-substrate intermediate. The second step involves a nucleophilic attack by a water molecule, which has been deprotonated by Asp201, on the covalent intermediate.)
Crystal structure: X-ray crystallography
Names used: alpha-NAGAL

Yamamoto, N. Pathogenic significance of alpha-N-acetylgalactosaminidase activity found in the envelope glycoprotein gp160 of human immunodeficiency virus Type 1 (2006), AIDS Res. Hum. Retroviruses, 22, 262-271.
Organisms: Homo sapiens, Human immunodeficiency virus 1
Protein: i.e. HIV-1, constitutive enzyme [Human immunodeficiency virus 1]
Natural substrates and products: the enzyme plays a dual role in regulating both infectivity and immunosuppression [Human immunodeficiency virus 1]; serum vitamin D3-binding protein + H2O -> ? (i.e. Gc protein, the human substrate is the precursor of the principal macrophage activating factor, MAF, the deglycosylated prrecursor cannot be converted, which leads to immunosuppression) [Human immunodeficiency virus 1]
Substrates and products: the HIV-1 viral envelope glycoprotein gp160 shows alpha-N-galactosaminidase activity [Human immunodeficiency virus 1]; p-nitrophenyl N-acetyl-alpha-D-galactosaminide + H2O -> p-nitrophenol + N-acetyl-D-galactosamine [Homo sapiens]; serum vitamin D3-binding protein + H2O -> ? (i.e. Gc protein, human substrate, deglycosylation of the substrate) [Homo sapiens, Human immunodeficiency virus 1]
Activators (+): the enzyme is inducible in patients peripheral blood mononuclear cells by HIV-1 provirus-inducing agent, overview [Homo sapiens]; Trypsin (the enzyme needs to be proteolytically activated, activation of the enzyme by trypsin) [Human immunodeficiency virus 1]
KM: 1.27 mM for serum vitamin D3-binding protein (pH 6.1, 37°C) [Homo sapiens]; 1.27 mM for p-nitrophenyl N-acetyl-alpha-D-galactosaminide (enzyme from HIV patient serum, at pH 6.1) [Homo sapiens]; 4.83 mM for serum vitamin D3-binding protein (pH 4.3, 37°C) [Human immunodeficiency virus 1]; 4.83 mM for p-nitrophenyl N-acetyl-alpha-D-galactosaminide (constitutive lung enzyme, at pH 4.3) [Homo sapiens]
Localisation: membrane [Homo sapiens]
Source tissue: B-lymphocyte (inducible enzyme) [Homo sapiens]; lung [Homo sapiens]; mononuclear cell (peripheral blood, inducible enzyme) [Homo sapiens]; serum [Homo sapiens]
pH optimum: 4.3 [Human immunodeficiency virus 1]; 4.3 (constitutive lung enzyme) [Homo sapiens]; 6.1 [Homo sapiens]; 6.1 (enzyme from HIV patient serum) [Homo sapiens]
Temperature optimum: 37 °C (assay at) [Homo sapiens, Human immunodeficiency virus 1]
Names used: envelope glycoprotein gp160 [Homo sapiens, Human immunodeficiency virus 1]; NaGalase [Homo sapiens, Human immunodeficiency virus 1]

Hsieh, H.; Chapman, L.F.; Calcutt, M.J.; Mitra, M.; Smith, D.S. Recombinant Clostridium perfringens alpha-N-acetylgalactosaminidase blood group A2 degrading activity (2005), Artif. Cells Blood Substit. Immobil. Biotechnol., 33, 187-199.
Organisms: Clostridium perfringens
Natural substrates and products: blood group A glycoconjugate + H2O -> ? (alpha-N-acetylgalactosaminidase blood group A2 degrading activity, substrate from human erythrocytes and plasma)
Substrates and products: 4-nitrophenyl-N-acetyl-alpha-D-galactosamide + H2O -> 4-nitrophenol + N-acetyl-alpha-D-galactosamine; blood group A glycoconjugate + H2O -> ? (alpha-N-acetylgalactosaminidase blood group A2 degrading activity, substrate from human and murine erythrocytes and plasma)
Specific activity: 84110 µmol/min/mg (purified recombinant enzyme)
pH optimum: 6.5 (assay at)
pH range: 6.4-7
Temperature optimum: 37 °C
Thermal stability: 4-24 °C (active and stable at)
Names used: alpha-N-acetylgalactosaminidase blood group A2 degrading enzyme

Kanekura, T.; Sakuraba, H.; Matsuzawa, F.; Aikawa, S.; Doi, H.; Hirabayashi, Y.; Yoshii, N.; Fukushige, T.; Kanzaki, T. Three dimensional structural studies of alpha-N-acetylgalactosaminidase (alpha-NAGA) in alpha-NAGA deficiency (Kanzaki disease): different gene mutations cause peculiar structural changes in alpha-NAGAs resulting in different substrate specificities and clinical phenotypes (2005), J. Dermatol. Sci., 37, 15-20.
Organisms: Homo sapiens
Natural substrates and products: enzyme deficiency, due to missense mutations at residue R329 causing structural changes in the enzyme leading to differing substrate specificity, causes the Kanzaki disease, an autosomal recessine storage disorder with accumulation of GalNAcalpha1-O-Ser/Thr in the lysosome and increased urinary excretion of O-linked sialylglycopeptides, phenotype, overview
Substrates and products: 4-methylumbelliferyl-alpha-D-galactosaminide + H2O -> 4-methylumbelliferone + alpha-D-galactosamine; GalNAc-alpha1-O-Ser + H2O -> ?; GalNAc-alpha1-O-Thr + H2O -> ?
Localisation: lysosome
Source tissue: blood plasma; plasma
Variants: R329Q (site-specific mutagenesis, construction of the naturally occurring mutation at R329 in Kanzaki disease, less severe phenotype compared to R329W); R329Q (mutation results in protein instability); R329W (site-specific mutagenesis, construction of the naturally occurring mutation at R329 in Kanzaki disease, more severe phenotype compared to R329Q); R329W (mutation results in protein instability)
Names used: alpha-NAGA